Organism: Homo sapiens

Regulation collected from pathway and interaction resources:
1. AR (Androgen receptor) regulates transcription of [this gene product] [HTRIdb; PMID 20610535]

Intercellular roles and location: intracellular

Target: BARHL2
Identifier: Q9NY43
Protein name: BarH-like 2 homeobox protein